Text mining of the figure suggests these Homo sapiens genes: IRS1, CCL2, NLRP3, GSDMD

Caption: Molecular and cellular mechanisms linking hypertrophic adipocytes to systemic metaflammation and insulin resistance. Enlarged adipocytes release free fatty acids (FFAs), cholesterol crystals, danger-associated molecular patterns (DAMPs), and pro-inflammatory cytokines/chemokines such as TNF-α and MCP-1. These mediators recruit macrophages, which polarise toward a pro-inflammatory M1 phenotype. Within both adipocytes and macrophages, the activation of the NLRP3 inflammasome and caspase-1 leads to the secretion of IL-1β and IL-18, thereby amplifying local and systemic inflammation in a vicious cycle. The released cytokines activate downstream intracellular signalling cascades in metabolic tissues (liver, skeletal muscle, pancreas), including NF-kB, JNK, IKK, PKR, JAK/STAT, which impair insulin receptor substrate-1 (IRS-1) activity, reduce AKT/PI3K pathway signalling, and block GLUT4 translocation. The cumulative effect results in insulin resistance, hyperglycaemia, and dyslipidemia, promoting progression toward type 2 diabetes mellitus (T2DM), non-alcoholic fatty liver disease (NAFLD), and cardiovascular disease (CVD)
Paper: Metaflammation’s Role in Systemic Dysfunction in Obesity: A Comprehensive Review. Ioana-Maria Crasan, et al. Int J Mol Sci. 2025 Nov;26(21). PMC12607572, F2
Pathway figure: Molecular and cellular mechanisms linking hypertrophic adipocytes to systemic metaflammation and insulin resistance
